Nitrogen regulatory protein (ptsN, b3204, UniProt P69829); also called Enzyme IIA-NTR, PTS system EIIA component, Phosphotransferase enzyme IIA component

Organism: Escherichia coli K-12 MG1655
Location: Cytoplasm
General function: Involved in transporter activity
Specific function: Seems to have a role in regulating nitrogen assimilation

Reactions
Protein N(pi)-phospho-L-histidine + Sugar <=> Protein histidine + Sugar phosphate (R03076)

Gene Ontology
Function: carbohydrate transmembrane transporter activity; cation transmembrane transporter activity; cation:sugar symporter activity; ion transmembrane transporter activity; protein-N(PI)-phosphohistidine-sugar phosphotransferase activity; solute:cation symporter activity; substrate-specific transmembrane transporter activity; sugar:hydrogen symporter activity; transmembrane transporter activity; transporter activity
Process: carbohydrate transport; establishment of localization; phosphoenolpyruvate-dependent sugar phosphotransferase system; transport

References
PMID 9278503, PMID 9636714, PMID 16738553, PMID 8444818, PMID 8025669, PMID 7876255